Organism: Mus musculus

Ligands in cell-cell communication lists:
- GABA (made or released through Gad1+Gad2+Slc32a1): listed by NeuronChatDB; Neurotransmitter
- Nptn (Neuroplastin): listed by NicheNet v1; predicted
- gamma-Aminobutyric acid: listed by MEBOCOST; metabolite receptor; PMID 22253714, 27367160, 30695556

Receptor: Gabrg2
Protein name: Gamma-aminobutyric acid receptor subunit gamma-2